Peptide 2-(3-carboxy-3-aminopropyl)-L-histidine
KEGG compound C04441
Also called: 2-(3-Carboxy-3-aminopropyl)-L-histidine; EF-2 2-(3-carboxy-3-aminopropyl)-L-histidine; 2-[(3S)-3-Amino-3-carboxypropyl]-L-histidine-[translation elongation factor 2]

[Properties]
* Formula: C11H15N5O4R2

[Reactions]
* S-Adenosyl-L-methionine + Peptide 2-(3-carboxy-3-aminopropyl)-L-histidine <=> S-Adenosyl-L-homocysteine + Peptide 2-[3-carboxy-3-(methylammonio)propyl]-L-histidine (R04481, EC 2.1.1.98)
* 3 S-Adenosyl-L-methionine + Peptide 2-(3-carboxy-3-aminopropyl)-L-histidine <=> 3 S-Adenosyl-L-homocysteine + Peptide diphthine (R10306, EC 2.1.1.98)
* S-Adenosyl-L-methionine + L-Histidine-[translation elongation factor 2] <=> 5'-Methylthioadenosine + Peptide 2-(3-carboxy-3-aminopropyl)-L-histidine (R10455, EC 2.5.1.108)
* 4 S-Adenosyl-L-methionine + Peptide 2-(3-carboxy-3-aminopropyl)-L-histidine <=> 4 S-Adenosyl-L-homocysteine + Peptide diphthine methyl ester (R11165, EC 2.1.1.314)

[Comment]
* Generic compound in reaction hierarchy
* Precursor of Diphthamide
* Modified histidine residue of elongation factor 2(EF-2)

[Cross-references]
* PubChem: 7070
* ChEBI: 73995
